Crexavibart (USAN/INN)
KEGG drug D12322

## Properties
* Formula: C6490H9992N1728O2064S42
* Exact mass: 146503.8304
* Mol weight: 146593.92
* Type: Peptide Monoclonal antibody
* Sequence: (Heavy chain) EVQLVESGGG LIQPGGSLRL SCAASGFTVS NNYMSWVRQA PGKGLEWVSV IYSGGSTYYA DSVKGRFTIS RDKSKNTLYL QMNSLRAEDT AVYYCAREGE VEGYNDFWSG YSRDRYYFDY WGQGTLVTVS SASTKGPSVF PLAPSSKSTS GGTAALGCLV KDYFPEPVTV SWNSGALTSG VHTFPAVLQS SGLYSLSSVV TVPSSSLGTQ TYICNVNHKP SNTKVDKRVE PKSCDKTHTC PPCPAPELLG GPSVFLFPPK PKDTLMISRT PEVTCVVVDV SHEDPEVKFN WYVDGVEVHN AKTKPREEQY NSTYRVVSVL TVLHQDWLNG KEYKCKVSNK ALPAPIEKTI SKAKGQPREP QVYTLPPSRE EMTKNQVSLT CLVKGFYPSD IAVEWESNGQ PENNYKTTPP VLDSDGSFFL YSKLTVDKSR WQQGNVFSCS VLHEALHSHY TQKSLSLSPG (Light chain) QSALTQPASV SGSPGQSITI SCTGTSSDVG GYNYVSWYQQ HPGKAPKLMI YDVSNRPSGV SNRFSGSKSG NTASLTISGL QAEDEADYYC SSYTSSSTRV FGTGTKVTVL GQPKAAPSVT LFPPSSEELQ ANKATLVCLI SDFYPGAVTV WKADSSPVK AGVETTTPSK QSNNKYAASS YLSLTPEQWK SHRSYSCQVT HEGSTVEKTV APTECS (Disulfide bridge: H22-H95, H158-H214, H234-L215, H240-H'240, H243-H'243, H275-H335, H381-H439, H'22-H'95, H'158-H'214, H'234-L'215, H'275-H'335, H'381-H'439, L22-L90, L138-L197, L'22-L'90, L'138-L'197)

## Efficacy
* Antiviral

## Targets
* SARS-CoV-2 spike glycoprotein

## Pathways of the targets
* Viral genome structure (ko03230)
* Coronavirus disease (ko05171)

## Class
* Antiviral
* DG03174  Anti-SARS-CoV-2 agent

## Classification
* Drug groups > Antiviral > DG03174  Anti-SARS-CoV-2 agent
* Antimicrobials > Antivirals > Entry, fusion or uncoating inhibitor > Coronavirus spike protein

## Comment
* Treatment of SARS-CoV-2 infection

## Cross-references
* CAS: 2599039-61-7
* PubChem: 497620735
